# hsa-miR-30b-3p

Organism: Homo sapiens
Source: miRTarBase
Content: experimentally tested microRNA to target interactions; genes are those of the organism named

Repressed targets with strong evidence (7):
- BECN1 (beclin 1): Luciferase reporter assay, qRT-PCR, Western blot; PMID 28578340
- HNF1A-AS1 (HNF1A antisense RNA 1): Luciferase reporter assay, Western blotting, Immunoprecipitaion (IP), Immunohistochemistry (IHC), qRT-PCR, In situ hybridization, ELISA; PMID 32336754
- PIK3CD (phosphatidylinositol-4,5-bisphosphate 3-kinase catalytic subunit delta): Luciferase reporter assay, Western blotting, Immunoprecipitaion (IP), Immunohistochemistry (IHC), qRT-PCR, In situ hybridization, ELISA; PMID 32336754
- PPP1R12A (protein phosphatase 1 regulatory subunit 12A): Immunohistochemistry (IHC), Luciferase reporter assay, qRT-PCR, Western blotting (site AGCUGAAAGUUUU); PMID 31926547
- RHOB (ras homolog family member B): Immunoprecipitaion (IP), qRT-PCR, Western blotting (site CCUCCCUCCCAG); PMID 33408780
- RORC (RAR related orphan receptor C): Luciferase reporter assay; PMID 23359619
- TRIM27 (tripartite motif containing 27): Luciferase reporter assay, Western blotting, Immunohistochemistry (IHC), qRT-PCR; PMID 31921311

Tested and not found to be a functional target (1):
- ADAM12 (ADAM metallopeptidase domain 12): Luciferase reporter assay, qRT-PCR, Western blot; PMID 25886595

Weak evidence from CLASH, PMID 23622248 (3):
CXXC4, MYBBP1A, RNPS1

Weak evidence from HITS-CLIP, PMID 19536157 (7):
BTNL3 ZCCHC24 RBM48 PGPEP1 ZNF503 DPYSL5 SCAND3

Weak evidence from HITS-CLIP, PMID 22927820 (2):
- ZNF674 (zinc finger protein 674)
- SNX27 (sorting nexin 27)

Weak evidence from HITS-CLIP, PMID 23313552 (89):
- SFT2D2 (SFT2 domain containing 2)
- FYTTD1 (forty-two-three domain containing 1)
- EVI5 (ecotropic viral integration site 5)
- GP5 (glycoprotein V platelet)
- SYTL3 (synaptotagmin like 3)
- CAMLG (calcium modulating ligand)
- DHODH (dihydroorotate dehydrogenase (quinone))
- FUT2 (fucosyltransferase 2 (H blood group))
- CEP104 (centrosomal protein 104)
- PLLP (plasmolipin)
- UGGT1 (UDP-glucose glycoprotein glucosyltransferase 1)
- TMPRSS12 (transmembrane serine protease 12)
- ZYG11A (zyg-11 family member A, cell cycle regulator)
- SLC60A1 (solute carrier family 60 member 1)
- DSN1 (DSN1 component of MIS12 kinetochore complex)
- QPCTL (glutaminyl-peptide cyclotransferase like)
- ZNF749 (zinc finger protein 749)
- PNMA2 (PNMA family member 2)
- ZNF17 (zinc finger protein 17)
- TMEM120B (transmembrane protein 120B)
- ZNF417 (zinc finger protein 417)
- MED16 (mediator complex subunit 16)
- ADIPOQ (adiponectin, C1Q and collagen domain containing)
- FNDC3B (fibronectin type III domain containing 3B)
- GAPVD1 (GTPase activating protein and VPS9 domains 1)
- ZNF708 (zinc finger protein 708)
- DTD2 (D-aminoacyl-tRNA deacylase 2)
- GLUL (glutamate-ammonia ligase)
- ZNF641 (zinc finger protein 641)
- MANSC1 (MANSC domain containing 1)
- PJVK (pejvakin)
- ZNF695 (zinc finger protein 695)
- RAB33B (RAB33B, member RAS oncogene family)
- DHDDS (dehydrodolichyl diphosphate synthase subunit)
- NUDT7 (nudix hydrolase 7)
- WARS1 (tryptophanyl-tRNA synthetase 1)
- C3 (complement C3)
- CDH7 (cadherin 7)
- GOLGA3 (golgin A3)
- SLC1A5 (solute carrier family 1 member 5)
- EPG5 (ectopic P-granules 5 autophagy tethering factor)
- CLCC1 (chloride channel CLIC like 1)
- SNRPD3 (small nuclear ribonucleoprotein D3 polypeptide)
- ZNF548 (zinc finger protein 548)
- PURB (purine rich element binding protein B)
- TNFRSF13C (TNF receptor superfamily member 13C)
- GPBP1 (GC-rich promoter binding protein 1)
- ASXL2 (ASXL transcriptional regulator 2)
- TES (testin LIM domain protein)
- ZNF460 (zinc finger protein 460)
- TTC21B (tetratricopeptide repeat domain 21B)
- SIT1 (signaling threshold regulating transmembrane adaptor 1)
- STK38 (serine/threonine kinase 38)
- ANKRD40 (ankyrin repeat domain 40)
- MYADM (myeloid associated differentiation marker)
- ARL10 (ARF like GTPase 10)
- GARIN1A (golgi associated RAB2 interactor 1A)
- CACNG8 (calcium voltage-gated channel auxiliary subunit gamma 8)
- MIER3 (MIER family member 3)
- AGXT2 (alanine--glyoxylate aminotransferase 2)
- WSB1 (WD repeat and SOCS box containing 1)
- TACO1 (translational activator of cytochrome c oxidase I)
- FOLR1 (folate receptor alpha)
- NDUFS5 (NADH:ubiquinone oxidoreductase subunit S5)
- LLGL1 (LLGL scribble cell polarity complex component 1)
- AGBL5 (AGBL carboxypeptidase 5)
- COX18 (cytochrome c oxidase assembly factor COX18)
- SLC27A1 (solute carrier family 27 member 1)
- PIGR (polymeric immunoglobulin receptor)
- FNIP1 (folliculin interacting protein 1)
- ZNF117 (zinc finger protein 117)
- ZNF681 (zinc finger protein 681)
- ATP6AP1 (ATPase H+ transporting accessory protein 1)
- MRNIP (MRN complex interacting protein)
- GEMIN4 (gem nuclear organelle associated protein 4)
- MSL2 (MSL complex subunit 2)
- ZMYM1 (zinc finger MYM-type containing 1)
- MICOS10 (mitochondrial contact site and cristae organizing system subunit 10)
- FBXO45 (F-box protein 45)
- C11orf58 (chromosome 11 open reading frame 58)
- NCMAP (non-compact myelin associated protein)
- YME1L1 (YME1 like 1 ATPase)
- SCNM1 (sodium channel modifier 1)
- SPAST (spastin)
- GPKOW (G-patch domain and KOW motifs)
- INMT (indolethylamine N-methyltransferase)
- KIAA1328 (KIAA1328)
- RAB4A (RAB4A, member RAS oncogene family)
- MOCS3 (molybdenum cofactor synthesis 3)

Weak evidence from HITS-CLIP, PMID 23706177 (21):
TRMT9B, IBA57, SMS, DUSP19, KAT7, ARL8B, SAR1A, IKZF3, PLEKHB2, ITGA3, COX6B1, PHACTR4, INTS7, ZNF573, BRI3BP, PRIM2, F2RL2, SLC11A2, EXOSC2, PRXL2C, EIF4A3

Weak evidence from HITS-CLIP, PMID 23824327 (197):
ABI2, ACAA2, ACAP2, AFG2A, AGAP9, AHR, AKIP1, ANGPT4, ANKFY1, APOBEC3F, AQP6, ARMH3, ARSK, ATF6, ATL3, ATP1B4, ATP6V1A, BPNT1, CAPN7, CAPZB, CBY3, CCDC77, CCL22, CCNF, CD3D,
CDKAL1, CEP43, CEP97, CERT1, CHMP1B, CHORDC1, CLEC7A, CLSTN1, COXFA4P1, CPM, CPSF2, CRCP, CRIPT, CRKL, CRTAP, CSTF1, DESI1, DNAJC10, DNAL1, DOCK7, DSEL, EBNA1BP2, EHD2, ERCC6L2, EXTL3,
FAT3, FBXW8, FOSL2, FRRS1, GCNT4, GGCX, GLP2R, GPC4, HECTD3, HINT1, HOOK3, HSD17B12, IGF1, IGSF6, ING1, ITGB3, KIAA1210, KIF1C, KLHL21, KLHL26, KLLN, LINC00598, LONRF2, LRIG2, LRRC47,
LYSET, MACF1, MARCHF6, MBL2, MCF2L2, MMAB, MOB1B, MRO, MRPS16, MSRB2, MTMR10, MYH9, NANOS1, NAV1, NDUFA7, NHLRC2, NKRF, NPR1, NUDT19, NUP155, NUP43, OSBPL10, OSBPL2, PAPOLA, PAQR5,
PCDHB11, PCNP, PDE7A, PGAM5, PLCE1, PLD6, PLEKHA1, PLEKHH1, PMPCA, POLR2J3, POLR3D, POLR3K, POPDC1, PPEF2, PPM1D, PPM1L, PPTC7, PRECSIT, PRICKLE1, PRRG4, PTRH2, RAB36, RAP2B, RASSF9, RBBP4,
RBMS2, RFTN2, RHOF, RMDN1, RNF24, RPH3AL, RPL7L1, RRAD, SCD5, SCUBE3, SGTB, SLC10A6, SLC16A4, SLC19A3, SLC1A2, SLC25A34, SLC29A4, SLC38A7, SLFN12L, SMAD9, SNRPD1, SNX1, SSR1, SSR3, STK4,
STRIP2, SYNJ2, TASOR, TBC1D19, TESMIN, THAP5, TIAL1, TIMM50, TLN1, TMEM91, TMPRSS11BNL, TMTC1, TNS4, TOR1AIP2, TOX4, TRAF3IP2, TRIM13, TRIM65, TRIM66, TRUB2, TTC39B, TTC9C, UBE2D4, UBXN2B, ULBP3,
UPK3BL1, UQCRQ, WDR55, WDR75, WHAMM, WIZ, WWTR1, XKR4, ZKSCAN3, ZNF124, ZNF264, ZNF280C, ZNF284, ZNF324B, ZNF451, ZNF500, ZNF607, ZNF665, ZNF701, ZNF770, ZNF878, ZSCAN29

Weak evidence from HITS-CLIP, PMID 24906430 (1):
UBLCP1

Weak evidence from HITS-CLIP, PMID 27418678 (11):
RBM43 ARL5C SHISA2 TRAPPC2 RAB21 CERS4 MATN3 NRIP3 SOX6 MAPKAPK5 TVP23C

Weak evidence from PAR-CLIP, PMID 20371350 (17):
- ARPC3 (actin related protein 2/3 complex subunit 3)
- DNAH10OS (dynein axonemal heavy chain 10 opposite strand)
- DNAJC24 (DnaJ heat shock protein family (Hsp40) member C24)
- ETV3 (ETS variant transcription factor 3)
- EXOC8 (exocyst complex component 8)
- GCFC2 (GC-rich sequence DNA-binding factor 2)
- GPRC5C (G protein-coupled receptor class C group 5 member C)
- HES6 (hes family bHLH transcription factor 6)
- IQSEC3 (IQ motif and Sec7 domain ArfGEF 3)
- ONECUT3 (one cut homeobox 3)
- PLAGL2 (PLAG1 like zinc finger 2)
- SLC35E2A (solute carrier family 35 member E2A (pseudogene))
- SUSD1 (sushi domain containing 1)
- TFIP11 (tuftelin interacting protein 11)
- TPCN2 (two pore segment channel 2)
- TRIB1 (tribbles pseudokinase 1)
- ZBTB37 (zinc finger and BTB domain containing 37)

Weak evidence from PAR-CLIP, PMID 21572407 (7):
SPTLC2, TMEM33, C19orf47, KLF8, LY6G5B, BMP3, TJAP1

Weak evidence from PAR-CLIP, PMID 22012620 (5):
RPRD2, CRIPTO3, MBOAT2, PHC1, DYRK2

Weak evidence from PAR-CLIP, PMID 22100165 (4):
- AQR (aquarius intron-binding spliceosomal factor)
- BEST3 (bestrophin 3)
- RAD51B (RAD51 paralog B)
- ZNF491 (zinc finger protein 491)

Weak evidence from PAR-CLIP, PMID 23446348 (41):
ADAMTS4, ALG10B, ARL5B, CEP20, DFFA, DNAH17, DNAJC8, DUSP28, ESCO2, FBXW2, FTO, GHITM, GNG4, IRAK3, LSG1, MED28, METTL14, NCKIPSD, NKAP, NRF1, PDGFRA, PRKAR2A, RAD51, RPP30, RRP7A,
SF3B3, SLC25A45, SUGT1, SUMF2, TMEM11, TMEM167A, TMEM41B, TNRC6A, UBXN2A, XIAP, ZCCHC8, ZFAND4, ZNF250, ZNF70, ZNF703, ZNF860

Weak evidence from PAR-CLIP, PMID 23592263 (100):
ACADL, ADA2, ADAR, B3GALT5, BAK1, BTF3L4, CES3, CIAPIN1, CLSPN, COL5A1, CRISPLD2, CRLF3, CTDNEP1, CTNND1, CYP20A1, CYP2W1, DDX19A, DHX40, DISC1, DPH2, DPM2, EFNB1, EPHB2, FADS6, FBXL18,
FEM1A, GCDH, GIGYF1, HAUS3, HAVCR2, HNRNPUL1, HOXC4, KANSL1, KBTBD12, KHSRP, KLHDC3, KLHDC8A, LAX1, LRRC20, MAT2A, MAZ, MBD6, MIGA2, MLLT1, MORN4, MPLKIP, MRPL12, MSN, MYH11, NCOR2,
NOA1, OPA3, OTULINL, PDE7B, PFKFB3, PGAM4, PGM2L1, PHAX, PHF12, PIM3, PITPNA, PLXND1, PNPLA6, QDPR, RAB2B, RARA, RBM8A, RFT1, SACK1B, SCAMP4, SERAC1, SIGLEC14, SIPA1, SLC35F6, SLC7A5,
SRRD, SSBP2, TANGO2, TBXA2R, TLCD2, TM6SF2, TMEM184C, TMEM209, TMEM239, TMEM63C, TOMM20, TSPYL4, TTLL1, TTLL9, UBE2B, UST, WNT7B, XRCC6, YAE1, ZFP69B, ZNF317, ZNF394, ZNF490, ZNF557, ZNF584

Weak evidence from PAR-CLIP, PMID 24398324 (3):
- H2BC5 (H2B clustered histone 5)
- SNTN (sentan, cilia apical structure protein)
- KRT8 (keratin 8)

Weak evidence from PAR-CLIP, PMID 26701625 (67):
- ADRM1 (ADRM1 26S proteasome ubiquitin receptor)
- AGAP1 (ArfGAP with GTPase domain, ankyrin repeat and PH domain 1)
- AHDC1 (AT-hook DNA binding motif containing 1)
- ALDOA (aldolase, fructose-bisphosphate A)
- BCL2L1 (BCL2 like 1)
- BICDL1 (BICD family like cargo adaptor 1)
- C11orf98 (chromosome 11 open reading frame 98)
- C17orf75 (chromosome 17 open reading frame 75)
- CDCP1 (CUB domain containing protein 1)
- CDKN1A (cyclin dependent kinase inhibitor 1A)
- CHST1 (carbohydrate sulfotransferase 1)
- CLEC17A (C-type lectin domain containing 17A)
- CRY2 (cryptochrome circadian regulator 2)
- CSNK1D (casein kinase 1 delta)
- DUSP4 (dual specificity phosphatase 4)
- EIF1AD (eukaryotic translation initiation factor 1A domain containing)
- FAHD1 (FAH domain containing oxaloacetate decarboxylase 1)
- FURIN (furin, paired basic amino acid cleaving enzyme)
- GEN1 (GEN1 structure-specific endonuclease)
- GPRC5A (G protein-coupled receptor class C group 5 member A)
- GTF3C1 (general transcription factor IIIC subunit 1)
- HMGA1 (high mobility group AT-hook 1)
- IP6K1 (inositol hexakisphosphate kinase 1)
- KCNK5 (potassium two pore domain channel subfamily K member 5)
- KDM2A (lysine demethylase 2A)
- KLC2 (kinesin light chain 2)
- KLHDC10 (kelch domain containing 10)
- KLHL36 (kelch like family member 36)
- MICB (MHC class I polypeptide-related sequence B)
- MICOS10-NBL1 (MICOS10-NBL1 readthrough)
- MYO18A (myosin XVIIIA)
- MYPN (myopalladin)
- NACC1 (nucleus accumbens associated 1)
- NBL1 (NBL1, DAN family BMP antagonist)
- NCEH1 (neutral cholesterol ester hydrolase 1)
- NPTXR (neuronal pentraxin receptor)
- NTSR1 (neurotensin receptor 1)
- PCCB (propionyl-CoA carboxylase subunit beta)
- PEAK1 (pseudopodium enriched atypical kinase 1)
- PELP1 (proline, glutamate and leucine rich protein 1)
- PGAM1 (phosphoglycerate mutase 1)
- PGBD4 (piggyBac transposable element derived 4)
- PHC2 (polyhomeotic homolog 2)
- PLCD3 (phospholipase C delta 3)
- PPP2R1A (protein phosphatase 2 scaffold subunit Aalpha)
- PSME3 (proteasome activator subunit 3)
- RAB1B (RAB1B, member RAS oncogene family)
- RNF187 (ring finger protein 187)
- RPAP1 (RNA polymerase II associated protein 1)
- SART3 (spliceosome associated factor 3, U4/U6 recycling protein)
- SETD7 (SET domain containing 7, histone lysine methyltransferase)
- SLC5A5 (solute carrier family 5 member 5)
- SMC1A (structural maintenance of chromosomes 1A)
- SPEM1 (spermatid maturation 1)
- SUPT7L (SPT7 like, STAGA complex subunit gamma)
- TCTN2 (tectonic family member 2)
- TERF1 (telomeric repeat binding factor 1)
- TGFBR3L (transforming growth factor beta receptor 3 like)
- TRMU (tRNA mitochondrial 2-thiouridylase)
- TSKU (tsukushi, small leucine rich proteoglycan)
- ULK2 (unc-51 like autophagy activating kinase 2)
- YWHAZ (tyrosine 3-monooxygenase/tryptophan 5-monooxygenase activation protein zeta)
- YY1 (YY1 transcription factor)
- ZBTB3 (zinc finger and BTB domain containing 3)
- ZNF560 (zinc finger protein 560)
- ZNF587 (zinc finger protein 587)
- ZNF726 (zinc finger protein 726)

Weak evidence from PAR-CLIP, PMID 27292025 (88):
- ABCG8 (ATP binding cassette subfamily G member 8)
- ASPA (aspartoacylase)
- BCL10 (BCL10 immune signaling adaptor)
- BKGD (beta-keto-L-gulonate decarboxylase)
- C6orf132 (chromosome 6 open reading frame 132)
- CDC42EP4 (CDC42 effector protein 4)
- CDR1 (cerebellar degeneration related 1)
- CGNL1 (cingulin like 1)
- CNBP (CCHC-type zinc finger nucleic acid binding protein)
- CRPPA (CDP-L-ribitol pyrophosphorylase A)
- CYP51A1 (cytochrome P450 family 51 subfamily A member 1)
- CYTH2 (cytohesin 2)
- DMKN (dermokine)
- DNTTIP2 (deoxynucleotidyltransferase terminal interacting protein 2)
- EEF2K (eukaryotic elongation factor 2 kinase)
- ESF1 (ESF1 nucleolar pre-rRNA processing protein)
- FAM151B (family with sequence similarity 151 member B)
- FAM241A (family with sequence similarity 241 member A)
- FBXO48 (F-box protein 48)
- FDXACB1 (ferredoxin-fold anticodon binding domain containing 1)
- FOXK1 (forkhead box K1)
- FOXP4 (forkhead box P4)
- GCNT3 (glucosaminyl (N-acetyl) transferase 3, mucin type)
- GINM1 (glycosylated integral membrane protein 1)
- GIPC1 (GIPC PDZ domain containing family member 1)
- GNAI3 (G protein subunit alpha i3)
- GNPTG (N-acetylglucosamine-1-phosphate transferase subunit gamma)
- HEXA (hexosaminidase subunit alpha)
- HOMEZ (homeobox and leucine zipper encoding)
- IGSF8 (immunoglobulin superfamily member 8)
- INTS13 (integrator complex subunit 13)
- LRRC3C (leucine rich repeat containing 3C)
- MDM2 (MDM2 proto-oncogene)
- MRPS23 (mitochondrial ribosomal protein S23)
- MSMO1 (methylsterol monooxygenase 1)
- MYOM2 (myomesin 2)
- NFAT5 (nuclear factor of activated T cells 5)
- NOL9 (nucleolar protein 9)
- NPC1L1 (NPC1 like intracellular cholesterol transporter 1)
- OCIAD2 (OCIA domain containing 2)
- PDZD8 (PDZ domain containing 8)
- PLEKHG3 (pleckstrin homology and RhoGEF domain containing G3)
- POTEG (POTE ankyrin domain family member G)
- POTEM (POTE ankyrin domain family member M)
- PPFIBP1 (PPFIB scaffold protein 1)
- PPP1R12B (protein phosphatase 1 regulatory subunit 12B)
- PPP1R3G (protein phosphatase 1 regulatory subunit 3G)
- PRR5-ARHGAP8 (PRR5-ARHGAP8 readthrough)
- PTK6 (protein tyrosine kinase 6)
- RAB5B (RAB5B, member RAS oncogene family)
- RANBP6 (RAN binding protein 6)
- RASA4 (RAS p21 protein activator 4)
- RDH10 (retinol dehydrogenase 10)
- REEP3 (receptor accessory protein 3)
- RESF1 (retroelement silencing factor 1)
- RIF1 (replication timing regulatory factor 1)
- RPL18A (ribosomal protein L18a)
- S1PR2 (sphingosine-1-phosphate receptor 2)
- SCO1 (synthesis of cytochrome C oxidase 1)
- SCRG1 (stimulator of chondrogenesis 1)
- SENP5 (SUMO specific peptidase 5)
- SERTAD1 (SERTA domain containing 1)
- SP140L (SP140 like nuclear body protein)
- SPATA2 (spermatogenesis associated 2)
- SRSF7 (serine and arginine rich splicing factor 7)
- STX3 (syntaxin 3)
- STYX (serine/threonine/tyrosine interacting protein)
- TCF23 (transcription factor 23)
- TGS1 (trimethylguanosine synthase 1)
- TMED10 (transmembrane p24 trafficking protein 10)
- TNNI1 (troponin I1, slow skeletal type)
- TRAPPC2B (trafficking protein particle complex subunit 2B)
- TRIM72 (tripartite motif containing 72)
- TRMO (tRNA methyltransferase O)
- TTL (tubulin tyrosine ligase)
- TXNDC16 (thioredoxin domain containing 16)
- TYRO3 (TYRO3 protein tyrosine kinase)
- USP6NL (USP6 N-terminal like)
- VPS53 (VPS53 subunit of GARP complex)
- WFDC8 (WAP four-disulfide core domain 8)
- XTBD1 (XRN2 binding domain containing 1)
- YES1 (YES proto-oncogene 1, Src family tyrosine kinase)
- YPEL2 (yippee like 2)
- YWHAB (tyrosine 3-monooxygenase/tryptophan 5-monooxygenase activation protein beta)
- ZNF329 (zinc finger protein 329)
- ZNF713 (zinc finger protein 713)
- ZNF790 (zinc finger protein 790)
- ZSCAN22 (zinc finger and SCAN domain containing 22)

Weak evidence from qRT-PCR, PMID 26653555 (1):
- ERG (ETS transcription factor ERG)
